A drug

[Properties]
  Formula: C17H18N6. H3PO4
  Exact mass: 404.1362
  Mol weight: 404.36

[Efficacy]
  Antineoplastic, Janus kinase (JAK) inhibitor

[Diseases]
  Myelofibrosis
  Polycythemia vera
  Acute graft-versus-host disease
  Chronic graft-versus-host disease
  Atopic dermatitis
  Nonsegmental vitiligo

[Targets]
  JAK1
  JAK2

[Pathways of the targets]
  Chemokine signaling pathway (hsa04062)
  JAK-STAT signaling pathway (hsa04630)
  Pathways in cancer (hsa05200)

[Metabolism]
  Enzyme: CYP3A4; CYP2C9

[Class]
  Anti-inflammatory
  DG01985  Disease modifying anti-rheumatic drug (DMARD)
  DG02020  JAK inhibitor
  Metabolizing enzyme substrate
  DG01642  CYP2C9 substrate
  DG01633  CYP3A/CYP3A4 substrate
  DG02913  CYP3A4 substrate

The drug described above: Ruxolitinib phosphate (JAN/USAN)
KEGG drug D09960
Also called: Jakafi (TN); Jakavi (TN); Opzelura (TN)

[Classification]
  Anatomical Therapeutic Chemical (ATC) classification > D DERMATOLOGICALS > D11 OTHER DERMATOLOGICAL PREPARATIONS > D11A OTHER DERMATOLOGICAL PREPARATIONS > D11AH Agents for dermatitis, excluding corticosteroids > D11AH09 Ruxolitinib
  Anatomical Therapeutic Chemical (ATC) classification > L ANTINEOPLASTIC AND IMMUNOMODULATING AGENTS > L01 ANTINEOPLASTIC AGENTS > L01E PROTEIN KINASE INHIBITORS > L01EJ Janus-associated kinase (JAK) inhibitors > L01EJ01 Ruxolitinib
  USP drug classification > Antineoplastics > Molecular Target Inhibitors > Janus Kinase (JAK) Inhibitors > Ruxolitinib
  USP drug classification > Dermatological Agents > Dermatitis and Pruitus Agents > Dermatitis and Pruitus Agents, Other > Ruxolitinib
  USP drug classification > Immunological Agents > Immunological Agents, Other > JAK Inhibitors > Ruxolitinib
  Therapeutic category of drugs in Japan > 3  Agents affecting metabolism > 39  Other agents affecting metabolism > 399  Miscellaneous > 3999  Others
  Therapeutic category of drugs in Japan > 4  Agents affecting cellular function > 42  Antineoplastics > 429  Miscellaneous > 4291  Other Antitumors
  Drug groups > Anti-inflammatory > DG01985  Disease modifying anti-rheumatic drug (DMARD) > DG02020  JAK inhibitor > DG00719  Ruxolitinib
  Drug groups > Metabolizing enzyme substrate > DG01642  CYP2C9 substrate > DG00719  Ruxolitinib
  Drug groups > Metabolizing enzyme substrate > DG01633  CYP3A/CYP3A4 substrate > DG02913  CYP3A4 substrate > DG00719  Ruxolitinib
  Drug classes > Immunological agent > DG02020  JAK inhibitor
  Drug classes > Antirheumatic agent > DG01985  Disease modifying anti-rheumatic drug (DMARD)
  Target-based classification of drugs > Protein kinases > Non-receptor tyrosine kinases > JAK family > JAK1
  Target-based classification of drugs > Protein kinases > Non-receptor tyrosine kinases > JAK family > JAK2
  New drug approvals in the USA [br08319.html] > New molecular entities and new therapeutic biological products
  New drug approvals in Europe [br08329.html] > European public assessment reports (EPAR) authorised medicine
  New drug approvals in Japan [br08318.html] > Drugs with new active ingredients
  New drug approvals in the USA, Europe and Japan [br08328.html] > Approval dates by FDA, EMA and PMDA
  Drug metabolizing enzymes and transporters [br08309.html] > Drug metabolizing enzymes

[Comment]
  Therapeutic category: 3999 4291
  ATC code: D11AH09 L01EJ01
  Chemical structure group: DG00719
  Product (DG00719): D09960<JP/US>

[Cross-references]
  CAS: 1092939-17-7
  PubChem: 135626685
  LigandBox: D09960
